MNXR151051: presqualene-diphosphate diphosphate-lyase (adding water; hydroxysqualene-forming)

Reaction: diphosphate + 3 H(+) + hydroxysqualene = Presqualene diphosphate + H2O
Mass and charge balanced.
EC numbers: 4.2.3.156 (hydroxysqualene synthase)

The same reaction in each source database:
- KEGG R11410 (presqualene-diphosphate diphosphate-lyase (adding water; hydroxysqualene-forming)): Presqualene diphosphate + H2O <=> Hydroxysqualene + Diphosphate
